VWA1: pathway-derived functional interactions
Reactome functional interaction network. Organism: Homo sapiens.

- VWA1 acts on and is acted on by [activation, catalysis, same complex, shared input] FAM20C.
- VWA1 is acted on by [activation] FAM20A.